A KEGG ortholog group

The ortholog described above: aflavarin biosynthesis cytochrome P450 monooxygenase
KEGG ortholog K21448
Symbol: AFVE
